1-Chloro-2-[1-(4-chlorophenyl)ethenyl]benzene
KEGG compound C15083

## Properties
* Formula: C14H10Cl2
* Exact mass: 248.016
* Mol weight: 249.1352

## Cross-references
* PubChem: 17396080
* ChEBI: 79602
* NIKKAJI: J2.792.399B
